AKT activator SC79
Rattus norvegicus, Comparative Toxicogenomics Database, MeSH C000614067

AKT activator SC79 results in increased phosphorylation of protein:
- Akt1, Akt2, Akt3 (PMID 37393915)

AKT activator SC79 results in increased expression of protein:
- Gpx4, Nqo1 (PMID 37393915)

Interactions in context:
- AKT activator SC79 inhibits the reaction [Emodin results in decreased phosphorylation of AKT1 protein] (PMID 37393915)
- AKT activator SC79 inhibits the reaction [Emodin results in decreased phosphorylation of AKT2 protein] (PMID 37393915)
- AKT activator SC79 inhibits the reaction [Emodin results in decreased phosphorylation of AKT3 protein] (PMID 37393915)
- AKT activator SC79 inhibits the reaction [gamma-glutamylcysteine inhibits the reaction [[Cadmium Chloride results in increased abundance of Cadmium] which results in increased cleavage of CASP3 protein]] (PMID 34767868)
- AKT activator SC79 inhibits the reaction [gamma-glutamylcysteine inhibits the reaction [[Cadmium Chloride results in increased abundance of Cadmium] which results in increased cleavage of CASP9 protein]] (PMID 34767868)
- AKT activator SC79 inhibits the reaction [Emodin results in decreased expression of GPX4 mRNA] (PMID 37393915)
- AKT activator SC79 inhibits the reaction [Emodin results in decreased expression of GPX4 protein] (PMID 37393915)
- AKT activator SC79 inhibits the reaction [Emodin results in decreased expression of HMOX1 mRNA] (PMID 37393915)
- AKT activator SC79 inhibits the reaction [Emodin results in decreased expression of HMOX1 protein] (PMID 37393915)
- AKT activator SC79 inhibits the reaction [Emodin results in decreased expression of and results in decreased localization of NFE2L2 protein] (PMID 37393915)
- AKT activator SC79 results in increased expression of and results in increased localization of NFE2L2 protein (PMID 37393915)
- AKT activator SC79 inhibits the reaction [Emodin results in decreased expression of NQO1 mRNA] (PMID 37393915)
- AKT activator SC79 inhibits the reaction [Emodin results in decreased expression of NQO1 protein] (PMID 37393915)
- AKT activator SC79 inhibits the reaction [perfluorooctane sulfonic acid results in decreased expression of PALD1 protein] (PMID 28439067)
- AKT activator SC79 inhibits the reaction [gamma-glutamylcysteine inhibits the reaction [[Cadmium Chloride results in increased abundance of Cadmium] which results in increased cleavage of PARP1 protein]] (PMID 34767868)
- AKT activator SC79 inhibits the reaction [perfluorooctane sulfonic acid results in decreased expression of PLS3 protein] (PMID 28439067)
- AKT activator SC79 inhibits the reaction [Emodin results in increased expression of PTGS2 mRNA] (PMID 37393915)
- AKT activator SC79 inhibits the reaction [perfluorooctane sulfonic acid results in decreased expression of TJP1 protein] (PMID 28439067)
- AKT activator SC79 inhibits the reaction [Emodin results in increased expression of TP53 protein] (PMID 37393915)

Effects on cell and tissue processes:
- AKT activator SC79 inhibits the reaction [gamma-glutamylcysteine inhibits the reaction [[Cadmium Chloride results in increased abundance of Cadmium] which results in increased apoptotic process]], in PC12 Cells (PMID 34767868)
- AKT activator SC79 inhibits the reaction [[Pilocarpine co-treated with Lithium Chloride] results in increased apoptotic process], in Dentate Gyrus, Astrocytes (PMID 31396050)
- AKT activator SC79 inhibits the reaction [Emodin results in decreased cell redox homeostasis], in Kidney, Epithelial Cells, Cell Line (PMID 37393915)
- AKT activator SC79 results in increased cell redox homeostasis, in Kidney, Epithelial Cells, Cell Line (PMID 37393915)
- AKT activator SC79 inhibits the reaction [gamma-glutamylcysteine inhibits the reaction [[Cadmium Chloride results in increased abundance of Cadmium] which results in decreased cellular metabolic process]], in PC12 Cells (PMID 34767868)
- AKT activator SC79 inhibits the reaction [Emodin results in increased iron import into cell], in Kidney, Epithelial Cells, Cell Line (PMID 37393915)
- AKT activator SC79 inhibits the reaction [Emodin results in increased negative regulation of mitochondrial membrane potential], in Kidney, Epithelial Cells, Cell Line (PMID 37393915)
- AKT activator SC79 inhibits the reaction [Emodin results in increased positive regulation of cellular response to oxidative stress], in Kidney, Epithelial Cells, Cell Line (PMID 37393915)
- AKT activator SC79 inhibits the reaction [Emodin results in increased positive regulation of lipid catabolic process], in Kidney, Epithelial Cells, Cell Line (PMID 37393915)
- AKT activator SC79 inhibits the reaction [Emodin results in increased positive regulation of reactive oxygen species biosynthetic process], in Kidney, Epithelial Cells, Cell Line (PMID 37393915)
- AKT activator SC79 inhibits the reaction [perfluorooctane sulfonic acid affects regulation of actin filament organization], in Sertoli Cells, Actin Cytoskeleton (PMID 28439067)
- AKT activator SC79 inhibits the reaction [Emodin results in decreased superoxide dismutase activity], in Kidney, Epithelial Cells, Cell Line (PMID 37393915)
- AKT activator SC79 results in increased superoxide dismutase activity, in Kidney, Epithelial Cells, Cell Line (PMID 37393915)
